H3C8 (histone cluster 1, H3g)
Signalling relations curated in SPIKE. Organism: Homo sapiens.

- Member of: H3 (family)
- Interacts with: NASP (IP) [PMID 16189514]